Curated chemical-gene interactions, Comparative Toxicogenomics Database
Organism: Rattus norvegicus

Effects on cell and tissue processes:
- the compound promotes the reaction [Endosulfan results in increased apoptotic process], in Dopaminergic Neurons, Cell Line (PMID 30796443)
- [the compound results in decreased activity of CASP2 protein] inhibits the reaction [Norepinephrine results in increased apoptotic process], in Myocytes, Cardiac, Cells, Cultured (PMID 15158148)
- [the compound results in decreased activity of CASP2 protein] inhibits the reaction [Norepinephrine results in increased apoptotic process], in Heart, Endothelial Cells, Cells, Cultured (PMID 14732211)

Compound: benzoylcarbonyl-valyl-aspartyl-valyl-alanyl-aspartyl-fluoromethyl ketone (MeSH C427308)
